Organism: Homo sapiens

Regulation collected from pathway and interaction resources:
- SREBF2 (Sterol regulatory element-binding protein 2) induces transcription of [this gene product] [ENCODE-proximal, TFactS; PMID 17300749]
- Binding partners, no direction known: EWSR1 [HPRD, SPIKE; PMID 16189514, 16713569]; [this gene product] [HINT, HPRD, HuRI, InnateDB, IntAct; PMID 18302342, 25502805, 26871637, 16189514, 31515488, 32296183]

Intercellular roles and location: intracellular, receptor

Target: MVK
Identifier: Q03426
Protein name: Mevalonate kinase